MNXR129465: dihydroorotate oxidase (fumarate)

Reaction: nitro blue tetrazolium dichloride + (S)-dihydroorotate = Reduced nitroblue tetrazolium + orotate
Not balanced or not checked.
EC numbers: 1.3.98.1 (dihydroorotate oxidase (fumarate))

The same reaction in each source database:
- SABIO-RK 10129: L-Dihydroorotate + Nitroblue tetrazolium = H+ + Orotate + Reduced nitroblue tetrazolium
